Fluoxetine (part 1 of 2)
Rattus norvegicus, Comparative Toxicogenomics Database, MeSH D005473

Fluoxetine results in decreased expression of mRNA:
- Aak1, Adcy8, Ano3, Anp32a, Arc, Avp, Baiap2, Bcl11b, C1ql3, Cacna1h, Camk4, Cck, Ccn3, Cnksr2, Dusp5, Cyp26b1, Ddn, Egr3, Egr4, Ephx4, Fmod, Fos, Gabrd, Hapln2, Homer1, Icam5, Igf2, Igfbp2, Itpka, Kcna6, Kcnv1, Neurod2, Nr4a3, Nrgn, Oxt, Pmch, Prkcg, Prss23, Pter, Ptgs2, Ptk2b, Rprml, Samd4a, Slc13a4, Slc17a7, Slc30a3, Tmc4, Tssk2, Wfs1 (PMID 17033635)
- Anxa1, Dnaja2, Fhl2, Gak, Gnai2, Hpx, Lmna, Plec, Psmb4, Sqle, Tpm1, Xpo1 (PMID 21852994)
- Cnr1, Pdyn, Penk, Pomc, Slc6a4, Th (PMID 15936043)
- Brs3, Chrna5, Chrnb4, Qrfpr (PMID 21820738)
- Bcl2, Pparg (PMID 34669537)
- Creb1, Mapk1 (PMID 21753012)
- Cyp11a1, Star (PMID 26348076)
- Nr3c1, Nr3c2 (PMID 11406320)
- Bdnf (PMID 12504921)
- Crh (PMID 1351783)
- Drd2 (PMID 11981225)
- Gad2 (PMID 9526047)
- Gap43 (PMID 17950272)
- Gnas (PMID 1426031)
- Htr1a (PMID 10665824)
- Htr1b (PMID 10861803)
- Il1b (PMID 21966942)
- Kcnk2 (PMID 21069514)
- Mapk8 (PMID 20924750)
- Mc4r (PMID 18359080)
- Mcpt1 (PMID 19058337)
- Npy (PMID 16042082)
- Plcb1 (PMID 12527476)
- Tph2 (PMID 16982082)

Fluoxetine results in increased expression of mRNA:
- Adam10, Fgf1, Gad1, Gpatch4, Gpd1, Gramd2b, Hes5, Lrg1, MALAT1, Map1b, Nfkbia, Paqr8, Sgk1, Stc1, Tshb, Xiap (PMID 17033635)
- Atp2a2, Bcl2l1, Dap, Dnajb9, Gnas, Insig1, Ncam1, P4hb, Rgs3, Snd1, Stxbp1, Xpo1 (PMID 21852994)
- Cd36, FATP2, Pparg, Ptgds, Ptgs1, Ptgs2, Slc27a5 (PMID 34897744)
- Ampd2, Bet1l, Gpx3, Hpcal1, Hspb8 (PMID 20924750)
- Arl4d, Dclk1, Klf10, Nptx2, Nrn1 (PMID 18301726)
- Acaca, Casp1, Dgat1, Elovl6 (PMID 28677866)
- Bdnf, Dio3, Gdnf, Ntrk2 (PMID 15456934)
- Aanat, Pde4b, Pde8b (PMID 22291481)
- Crh, Crhr1, Fos (PMID 9740405)
- Hdac2, Mbd1, Mecp2 (PMID 16670375)
- Hes1, Jag1, Notch1 (PMID 19801843)
- Gna12, Gnaq (PMID 1426031)
- Nr3c1, Nr3c2 (PMID 10929085)
- Tph1, Ywhaz (PMID 15631896)
- Arc (PMID 15381288)
- Bax (PMID 34669537)
- Ccnd1 (PMID 18573488)
- Creb1 (PMID 8601816)
- Dbh (PMID 20626387)
- Dusp8 (PMID 9813294)
- Egr1 (PMID 21753012)
- Htr1b (PMID 10665824)
- Kcna5 (PMID 19298536)
- Pde4a (PMID 12504921)
- Pomc (PMID 18359080)
- Reln (PMID 19359144)
- Serpini1 (PMID 16637596)
- Syn1 (PMID 16887358)
- Syp (PMID 17950272)
- Th (PMID 1351783)
- Tph2 (PMID 11901216)

Fluoxetine results in increased expression of protein:
- Gpt, Hmox1, Il6, Nfe2l2, Tnf (PMID 34669537)
- Dab1, Gad2, Gsk3b, Vldlr (PMID 19359144)
- Hes1, Hes5, Jag1, Notch1 (PMID 19801843)
- Hdac2, Mbd1, Mecp2 (PMID 16670375)
- Gria2, Grin2a (PMID 20417256)
- Mapk1, Mapk3 (PMID 15138445)
- Bcl2l1 (PMID 21852994)
- Bdnf (PMID 15381288)
- Ccnd1 (PMID 18573488)
- Fos (PMID 15609068)
- Gja1 (PMID 18585900)
- Kcna5 (PMID 19298536)
- L1cam (PMID 16900104)
- Nr3c1 (PMID 21281618)
- Nr3c2 (PMID 10929085)
- Oprm1 (PMID 16484055)
- Oxtr (PMID 15380831)
- Pomc (PMID 18359080)
- Prl (PMID 9098464)
- S100b (PMID 12960766)
- Ywhaz (PMID 15631896)

Fluoxetine affects the expression of mRNA:
- Anxa5, Cacna1g, Nucb1, Psma3, Srsf5, Ywhae, Ywhah (PMID 21852994)
- Npy, Npy1r (PMID 9729278)
- Bcl2l1 (PMID 21740920)
- Bdnf (PMID 15381288)
- Pde4b (PMID 12504921)
- Tph2 (PMID 17950541)

Fluoxetine results in decreased expression of protein:
- Bcl2, Bcl2l1 (PMID 19298536)
- Gna11, Gnaq (PMID 21712787)
- Cartpt (PMID 21167239)
- Kcnk2 (PMID 21069514)
- Mc4r (PMID 18359080)
- Pde4b (PMID 20222156)
- Plcb1 (PMID 12527476)
- Pparg (PMID 34669537)
- Ptgs2 (PMID 21554931)
- Slc32a1 (PMID 20707986)
- Slc6a4 (PMID 18496518)

Fluoxetine affects the expression of:
- Drd2, Htr1a, Htr2a, Slc6a3, Th (PMID 26475043)

Fluoxetine results in increased phosphorylation of protein:
- Eef2, Eif4e (PMID 16817885)
- Creb1 (PMID 16887358)
- Wnt3a (PMID 21048974)

Fluoxetine results in increased expression of mRNA alternative form:
- Bdnf (PMID 18301726)
- Mecp2 (PMID 16670375)
- Ntrk2 (PMID 15456934)

Fluoxetine results in increased activity of protein:
- Casp3 (PMID 19135049)
- Cs (PMID 20971158)
- Dio3 (PMID 15456934)

Fluoxetine results in decreased activity of protein:
- Cat (PMID 26348076)
- Mmp9 (PMID 21966942)
- Slc6a4 (PMID 18561912)

Fluoxetine affects the expression of protein:
- Fos (PMID 12527473)
- Gria1 (PMID 20417256)
- Pdyn (PMID 14997015)

Fluoxetine results in increased cleavage of protein:
- Casp3 (PMID 19298536)

Fluoxetine results in decreased susceptibility to protein:
- Kcnk2 (PMID 21069514)

Fluoxetine results in decreased secretion of mRNA:
- Npy (PMID 8737424)

Fluoxetine results in decreased secretion of protein:
- Npy (PMID 8737424)

Fluoxetine affects the expression of mRNA alternative form:
- Pde4d (PMID 12504921)

Interactions in context:
- [ABCB1A gene mutant form co-treated with ABCB1B gene mutant form] affects the susceptibility to Fluoxetine (PMID 34610281)
- [[ABCB1A gene mutant form co-treated with ABCB1B gene mutant form] affects the susceptibility to Fluoxetine] which affects the abundance of Olanzapine (PMID 34610281)
- [[ABCB1A gene mutant form co-treated with ABCB1B gene mutant form] affects the susceptibility to Fluoxetine] which results in increased uptake of Olanzapine (PMID 34610281)
- Fluoxetine inhibits the reaction [NTRK2 protein binds to AP2M1 protein] (PMID 31631060)
- Fluoxetine inhibits the reaction [Serotonin results in increased expression of AQP3 protein] (PMID 25766885)
- vinpocetine inhibits the reaction [Fluoxetine results in increased expression of BAX mRNA] (PMID 34669537)
- vinpocetine inhibits the reaction [Fluoxetine results in decreased expression of BCL2 mRNA] (PMID 34669537)
- [Fluoxetine co-treated with Amantadine] results in increased expression of BDNF mRNA (PMID 19211973)
- [Fluoxetine co-treated with Ketanserin] results in increased expression of BDNF mRNA (PMID 21627639)
- Fluoxetine inhibits the reaction [Reserpine results in decreased expression of BDNF protein] (PMID 33279466)
- Fluoxetine inhibits the reaction [Monocrotaline results in decreased expression of BMPR2 mRNA] (PMID 21619414)
- Fluoxetine results in increased phosphorylation of and results in increased activity of CAMK4 protein (PMID 15138445)
- Fluoxetine inhibits the reaction [Monocrotaline results in decreased expression of CASP3 protein] (PMID 21619414)
- Fluoxetine promotes the reaction [1-Methyl-4-phenylpyridinium results in increased activity of CASP3 protein] (PMID 19135049)
- vinpocetine inhibits the reaction [Fluoxetine results in increased activity of CASP3 protein] (PMID 34669537)
- Resveratrol inhibits the reaction [Fluoxetine results in decreased activity of CAT protein] (PMID 26348076)
- vinpocetine inhibits the reaction [Fluoxetine results in decreased activity of CAT protein] (PMID 34669537)
- N-(2-(4-(2-methoxyphenyl)-1-piperazinyl)ethyl)-N-(2-pyridinyl)cyclohexanecarboxamide inhibits the reaction [Fluoxetine results in increased expression of CCND1 mRNA] (PMID 18573488)
- N-(2-(4-(2-methoxyphenyl)-1-piperazinyl)ethyl)-N-(2-pyridinyl)cyclohexanecarboxamide inhibits the reaction [Fluoxetine results in increased expression of CCND1 protein] (PMID 18573488)
- SC 560 inhibits the reaction [Fluoxetine results in increased expression of CD36 mRNA] (PMID 34897744)
- [Fluoxetine affects the susceptibility to Ethanol] which affects the expression of CNR1 mRNA (PMID 31339221)
- Fluoxetine results in decreased expression of and results in decreased phosphorylation of CNR1 protein (PMID 18722357)
- [Fluoxetine co-treated with Methylphenidate] results in increased expression of CREB1 mRNA (PMID 21753012)
- [Fluoxetine co-treated with Methylphenidate] results in increased phosphorylation of CREB1 protein (PMID 21753012)
- [Fluoxetine co-treated with Olanzapine] results in decreased phosphorylation of CREB1 protein (PMID 14556240)
- Fluoxetine results in increased phosphorylation of and results in increased activity of CREB1 protein (PMID 18573488)
- Fluoxetine results in increased phosphorylation of and results in increased localization of CREB1 protein (PMID 15138445)
- N-(2-(4-(2-methoxyphenyl)-1-piperazinyl)ethyl)-N-(2-pyridinyl)cyclohexanecarboxamide inhibits the reaction [Fluoxetine results in increased phosphorylation of and results in increased activity of CREB1 protein] (PMID 18573488)
- staurosporine aglycone inhibits the reaction [Fluoxetine results in increased phosphorylation of CREB1 protein] (PMID 21048974)
- [Olanzapine co-treated with Fluoxetine] results in increased activity of CS protein (PMID 20971158)
- [9,10-Dimethyl-1,2-benzanthracene co-treated with Fluoxetine] affects the expression of CSF1R protein (PMID 31332895)
- [9,10-Dimethyl-1,2-benzanthracene co-treated with Raloxifene Hydrochloride co-treated with Fluoxetine] affects the expression of CSF1R protein (PMID 31332895)
- [Fluoxetine co-treated with Ketanserin] results in increased expression of CTNNB1 mRNA (PMID 21627639)
- Fluoxetine inhibits the reaction [Monocrotaline results in decreased expression of CTNNB1 protein] (PMID 21619414)
- Resveratrol inhibits the reaction [Fluoxetine results in decreased expression of CYP11A1 mRNA] (PMID 26348076)
- Fluoxetine inhibits the reaction [CYP2C11 protein results in increased metabolism of 7-methoxy-4-trifluoromethylcoumarin] (PMID 19858067)
- Fluoxetine inhibits the reaction [CYP2C6 protein results in increased metabolism of 7-methoxy-4-trifluoromethylcoumarin] (PMID 19858067)
- Fluoxetine inhibits the reaction [CYP2D2 protein results in increased metabolism of 3-(2-(N,N-diethyl-N-methylammonium)ethyl)-7-methoxy-4-methylcoumarin] (PMID 19858067)
- [Fluoxetine affects the susceptibility to Ethanol] which affects the expression of DAGLB mRNA (PMID 31339221)
- SB 203580 inhibits the reaction [Fluoxetine results in increased expression of DIO3 mRNA] (PMID 15456934)
- U 0126 inhibits the reaction [Fluoxetine results in increased activity of DIO3 protein] (PMID 15456934)
- U 0126 inhibits the reaction [Fluoxetine results in increased expression of DIO3 mRNA] (PMID 15456934)
- [Fluoxetine co-treated with Methylphenidate] results in increased expression of EGR1 mRNA (PMID 21753012)
- Fluoxetine promotes the reaction [Methylphenidate results in increased expression of EGR1 mRNA] (PMID 19931852)
- [Fluoxetine affects the susceptibility to Ethanol] which affects the expression of FAAH mRNA (PMID 31339221)
- SC 560 inhibits the reaction [Fluoxetine results in increased expression of FATP2 mRNA] (PMID 34897744)
- [Fluoxetine co-treated with Olanzapine] results in increased expression of FGF2 mRNA (PMID 15158429)
- [Fluoxetine co-treated with Methylphenidate] results in increased expression of FOS mRNA (PMID 21753012)
- [Fluoxetine co-treated with Olanzapine] results in decreased expression of FOS protein (PMID 14556240)
- Fluoxetine inhibits the reaction [Fenfluramine results in increased expression of FOS protein] (PMID 9452197)
- Fluoxetine promotes the reaction [Methylphenidate results in increased expression of FOS mRNA] (PMID 19931852)
- SB 206553 inhibits the reaction [Fluoxetine results in increased expression of FOS protein] (PMID 16521035)
- U 0126 inhibits the reaction [Fluoxetine results in increased expression of GDNF mRNA] (PMID 15456934)
- Adenosine-5'-(N-ethylcarboxamide) inhibits the reaction [Fluoxetine results in decreased expression of GNA11 protein] (PMID 21712787)
- Adenosine-5'-(N-ethylcarboxamide) inhibits the reaction [Fluoxetine results in decreased expression of GNAQ protein] (PMID 21712787)
- vinpocetine inhibits the reaction [Fluoxetine results in increased expression of GPT protein] (PMID 34669537)
- [Fluoxetine affects the susceptibility to Ethanol] which affects the expression of GRIA2 mRNA (PMID 31339221)
- [Fluoxetine affects the susceptibility to Ethanol] which affects the expression of GRIA4 mRNA (PMID 31339221)
- [Fluoxetine affects the susceptibility to Ethanol] which affects the expression of GRM3 mRNA (PMID 31339221)
- vinpocetine inhibits the reaction [Fluoxetine results in increased expression of HMOX1 protein] (PMID 34669537)
- Fluoxetine inhibits the reaction [8-Hydroxy-2-(di-n-propylamino)tetralin binds to and results in increased activity of HTR1A protein] (PMID 10665824)
- Fluoxetine inhibits the reaction [HTR1A protein results in increased uptake of Serotonin] (PMID 11106871)
- HTR1A protein results in increased susceptibility to Fluoxetine (PMID 18573488)
- N-(2-(4-(2-methoxyphenyl)-1-piperazinyl)ethyl)-N-(2-pyridinyl)cyclohexanecarboxamide inhibits the reaction [HTR1A protein results in increased susceptibility to Fluoxetine] (PMID 18573488)
- N-(2-(4-(2-methoxyphenyl)-1-piperazinyl)ethyl)-N-(2-pyridinyl)cyclohexanecarboxamide promotes the reaction [Fluoxetine inhibits the reaction [HTR1A protein results in increased uptake of Serotonin]] (PMID 11106871)
- Fluoxetine binds to and results in decreased activity of HTR2C protein (PMID 9050900)
- Fluoxetine inhibits the reaction [Serotonin binds to and results in increased activity of HTR2C protein] (PMID 9050900)
- [Fluoxetine results in increased abundance of Serotonin] which results in decreased expression of HTR2C mRNA (PMID 21554931)
- vinpocetine inhibits the reaction [Fluoxetine results in increased expression of IL6 protein] (PMID 34669537)
- Fluoxetine inhibits the reaction [Dexamethasone results in increased expression of KCNK2 mRNA] (PMID 21069514)
- Fluoxetine inhibits the reaction [Dexamethasone results in increased expression of KCNK2 protein] (PMID 21069514)
- Ondansetron inhibits the reaction [Fluoxetine results in increased expression of L1CAM protein] (PMID 16900104)
- [Fluoxetine co-treated with Methylphenidate] results in increased expression of MAPK1 mRNA (PMID 21753012)
- [Fluoxetine co-treated with Methylphenidate] results in increased phosphorylation of MAPK1 protein (PMID 21753012)
- Fluoxetine results in increased phosphorylation of and results in increased activity of MAPK1 protein (PMID 15456934, 18573488)
- N-(2-(4-(2-methoxyphenyl)-1-piperazinyl)ethyl)-N-(2-pyridinyl)cyclohexanecarboxamide inhibits the reaction [Fluoxetine results in increased phosphorylation of and results in increased activity of MAPK1 protein] (PMID 18573488)
- U 0126 inhibits the reaction [Fluoxetine results in increased phosphorylation of and results in increased activity of MAPK1 protein] (PMID 18573488)
- Fluoxetine results in increased phosphorylation of and results in increased activity of MAPK3 protein (PMID 15456934, 18573488)
- N-(2-(4-(2-methoxyphenyl)-1-piperazinyl)ethyl)-N-(2-pyridinyl)cyclohexanecarboxamide inhibits the reaction [Fluoxetine results in increased phosphorylation of and results in increased activity of MAPK3 protein] (PMID 18573488)
- U 0126 inhibits the reaction [Fluoxetine results in increased phosphorylation of and results in increased activity of MAPK3 protein] (PMID 18573488)
- MIF affects the susceptibility to Fluoxetine (PMID 20177408)
- [9,10-Dimethyl-1,2-benzanthracene co-treated with Raloxifene Hydrochloride co-treated with Fluoxetine] affects the expression of MMP9 protein (PMID 31332895)
- [Fluoxetine co-treated with Methylphenidate] results in increased expression of MTOR mRNA (PMID 21753012)
- [Fluoxetine co-treated with Methylphenidate] results in increased phosphorylation of MTOR protein (PMID 21753012)
- [Fluoxetine affects the susceptibility to Ethanol] which affects the expression of NAPEPLD mRNA (PMID 31339221)
- vinpocetine inhibits the reaction [Fluoxetine results in increased expression of NFE2L2 protein] (PMID 34669537)
- Fluoxetine affects the reaction [Dexamethasone binds to NR3C2 protein] (PMID 21281618)
- Fluoxetine affects the reaction [vasotocin, (beta-mercapto-beta,beta-cyclopentamethylenepropionic acid)-O-methyl-Tyr(2)-Thr(4)-Orn(8)-Tyr(9)-NH2 binds to OXTR protein] (PMID 15380831)
- [Fluoxetine affects the susceptibility to Ethanol] which affects the expression of PPARA mRNA (PMID 31339221)
- vinpocetine inhibits the reaction [Fluoxetine results in decreased expression of PPARG mRNA] (PMID 34669537)
- vinpocetine inhibits the reaction [Fluoxetine results in decreased expression of PPARG protein] (PMID 34669537)
- Fluoxetine inhibits the reaction [Monocrotaline results in decreased expression of PRKG1 protein] (PMID 21619414)
- SC 560 inhibits the reaction [Fluoxetine results in increased expression of SLC27A5 mRNA] (PMID 34897744)
- [Estradiol co-treated with Fluoxetine] results in increased expression of SLC6A4 mRNA (PMID 21382399)
- [Fluoxetine results in decreased expression of SLC6A4 mRNA] which results in decreased abundance of Serotonin (PMID 16982082)
- Org 34850 promotes the reaction [Fluoxetine results in decreased expression of SLC6A4 protein] (PMID 18496518)
- Fluoxetine inhibits the reaction [Monocrotaline results in decreased expression of SMAD1 mRNA] (PMID 21619414)
- Fluoxetine inhibits the reaction [Monocrotaline results in decreased phosphorylation of SMAD1 protein] (PMID 21619414)
- Resveratrol inhibits the reaction [Fluoxetine results in decreased expression of STAR mRNA] (PMID 26348076)
- [9,10-Dimethyl-1,2-benzanthracene co-treated with Raloxifene Hydrochloride co-treated with Fluoxetine] affects the expression of TIMP1 protein (PMID 31332895)
- Fluoxetine inhibits the reaction [lipopolysaccharide, E coli O55-B5 results in increased expression of TNF protein] (PMID 30529211)
- Fluoxetine inhibits the reaction [Reserpine results in increased expression of TNF protein] (PMID 33279466)
- Fluoxetine promotes the reaction [caryophyllene inhibits the reaction [lipopolysaccharide, E coli O55-B5 results in increased expression of TNF protein]] (PMID 30529211)
- vinpocetine inhibits the reaction [Fluoxetine results in increased expression of TNF protein] (PMID 34669537)
- [Estradiol co-treated with Fluoxetine] results in increased expression of TPH2 mRNA (PMID 21382399)
- TPH2 results in increased susceptibility to Fluoxetine (PMID 17950541)
- [9,10-Dimethyl-1,2-benzanthracene co-treated with Raloxifene Hydrochloride co-treated with Fluoxetine] affects the expression of VEGFA protein (PMID 31332895)

Effects on cell and tissue processes:
- [Fluoxetine co-treated with Tetrodotoxin] results in decreased action potential initiation, in Cerebral Cortex, Neurons, Cells, Cultured (PMID 36375636)
- Fluoxetine results in decreased action potential initiation, in Cerebral Cortex, Neurons, Cells, Cultured (PMID 36375636)
- Fluoxetine results in increased adult feeding behavior (PMID 26348076)
- Fluoxetine promotes the reaction [1-Methyl-4-phenylpyridinium results in increased apoptotic DNA fragmentation], in PC12 Cells (PMID 19135049)
- [9,10-Dimethyl-1,2-benzanthracene co-treated with Fluoxetine] affects apoptotic process, in Breast (PMID 31332895)
- [9,10-Dimethyl-1,2-benzanthracene co-treated with Raloxifene Hydrochloride co-treated with Fluoxetine] affects apoptotic process, in Breast (PMID 31332895)
- Fluoxetine affects behavior (PMID 24867331)
- Fluoxetine promotes the reaction [[coenzyme Q10 results in decreased multicellular organismal response to stress] which affects behavior] (PMID 29291430)
- Fluoxetine promotes the reaction [1-Methyl-4-phenylpyridinium results in increased cell death], in PC12 Cells (PMID 19135049)
- Fluoxetine promotes the reaction [Rotenone results in increased cell death], in PC12 Cells (PMID 19135049)
- Fluoxetine inhibits the reaction [Fluorouracil results in decreased cell population proliferation], in Dentate Gyrus (PMID 19914299)
- Fluoxetine inhibits the reaction [lipopolysaccharide, E coli O55-B5 results in decreased cellular metabolic process], in Brain, Neuroglia, Cell Line, Transformed (PMID 30529211)
- Fluoxetine promotes the reaction [caryophyllene inhibits the reaction [lipopolysaccharide, E coli O55-B5 results in decreased cellular metabolic process]], in Brain, Neuroglia, Cell Line, Transformed (PMID 30529211)
